Regulog: TPP - Vibrionales
Species: Vibrionales
Database: RegPrecise 3
Biological process: Thiamine biosynthesis
Effector: Thiamine pyrophosphate
Regulator family: RF00059
Regulator type: RNA regulatory element
Genomes: Vibrio vulnificus CMCP6 (10 genes); Vibrio parahaemolyticus RIMD 2210633 (16 genes); Vibrio cholerae O1 biovar eltor str. N16961 (10 genes); Photobacterium profundum SS9 (13 genes); Vibrio fischeri ES114 (16 genes); Vibrio angustum S14 (10 genes); Vibrio salmonicida LFI1238 (16 genes); Vibrio shilonii AK1 (14 genes); Vibrio splendidus LGP32 (15 genes); Vibrio harveyi ATCC BAA-1116 (16 genes)

Regulated gene orthologs, most conserved first:
- thiC (Thiamin biosynthesis protein ThiC): 10 of 10 genomes (VV1_0964, VP3027, VC0061, PBPRA0106, VF_0032, VAS14_22704, VSAL_I2983, VSAK1_24309, VS_3098, VIBHAR_00366)
- thiE (Thiamin-phosphate pyrophosphorylase (EC 2.5.1.3)): 10 of 10 genomes (VV1_0963, VP3026, VC0062, PBPRA0107, VF_0033, VAS14_22709, VSAL_I2984, VSAK1_24304, VS_3097, VIBHAR_00365)
- thiF (Sulfur carrier protein adenylyltransferase ThiF): 10 of 10 genomes (VV1_0962, VP3025, VC0063, PBPRA0108, VF_0034, VAS14_22714, VSAL_I2985, VSAK1_24299, VS_3096, VIBHAR_00364)
- thiG (Thiazole biosynthesis protein ThiG): 10 of 10 genomes (VV1_0960, VP3023, VC0065, PBPRA0109, VF_0035, VAS14_22724, VSAL_I2987, VSAK1_24289, VS_3094, VIBHAR_00362)
- thiH (Thiazole biosynthesis protein ThiH): 10 of 10 genomes (VV1_0959, VP3022, VC0066, PBPRA0110, VF_0036, VAS14_22729, VSAL_I2988, VSAK1_24284, VS_3093, VIBHAR_00361)
- thiB (Thiamin ABC transporter, substrate-binding component): 10 of 10 genomes (VV1_0703, VP0316, VC2539, PBPRA0413, VF_0267, VAS14_08195, VSAL_I0349, VSAK1_01889, VS_2767, VIBHAR_00788)
- thiP (Thiamin ABC transporter, transmembrane component): 10 of 10 genomes (VV1_0702, VP0317, VC2538, PBPRA0412, VF_0268, VAS14_08200, VSAL_I0350, VSAK1_01894, VS_2766, VIBHAR_00789)
- thiQ (Thiamin ABC transporter, ATPase component): 10 of 10 genomes (VV1_0701, VP0318, VC2537, PBPRA0411, VF_0269, VAS14_08205, VSAL_I0351, VSAK1_01899, VS_2765, VIBHAR_00790)
- thiD (Phosphomethylpyrimidine kinase (EC 2.7.4.7)): 10 of 10 genomes (VV21433, VPA0136, VC1296, PBPRB0688, VF_A0316, VAS14_01541, VSAL_II0486, VSAK1_11975, VS_II1090, VIBHAR_06838)
- thiS (Sulfur carrier protein ThiS): 9 of 10 genomes (VV1_0961, VP3024, VC0064, VF_2576, VAS14_22719, VSAL_I2986, VSAK1_24294, VS_3095, VIBHAR_00363)
- thiZ (Hydroxymethylpyrimidine ABC transporter, ATPase component): 7 of 10 genomes (VPA0135, PBPRB0687, VF_A0317, VSAL_II0487, VSAK1_11980, VS_II1089, VIBHAR_06839)
- thiX (Hydroxymethylpyrimidine ABC transporter, transmembrane component): 7 of 10 genomes (VPA0134, PBPRB0686, VF_A0318, VSAL_II0488, VSAK1_11985, VS_II1088, VIBHAR_06840)
- thiY (Hydroxymethylpyrimidine ABC transporter, substrate-binding component): 7 of 10 genomes (VPA0133, PBPRB0685, VF_A0319, VSAL_II0489, VSAK1_11990, VS_II1087, VIBHAR_06841)
- tenA (Thiaminase II (EC 3.5.99.2)): 7 of 10 genomes (VPA0132, PBPRB0684, VF_A0320, VSAL_II0490, VSAK1_11995, VS_II1086, VIBHAR_06842)
- thiM (Hydroxyethylthiazole kinase (EC 2.7.1.50)): 5 of 10 genomes (VPA0131, VF_A0321, VSAL_II0491, VS_II1085, VIBHAR_06843)
- thiE2 (Thiamin-phosphate pyrophosphorylase (EC 2.5.1.3)): 4 of 10 genomes (VPA0130, VF_A0322, VSAL_II0492, VIBHAR_06844)
